(3E,5Z,8Z,11Z,14Z)-eicosapentaenoyl-CoA = (2E,4E,8Z,11Z,14Z)-eicosapentaenoyl-CoA
Rhea reaction RHEA:45224

Left side:
- (3E,5Z,8Z,11Z,14Z)-eicosapentaenoyl-CoA [(3E,5Z,8Z,11Z,14Z)-icosapentaenoyl-CoA(4−)]: CHEBI:85090; formula C41H60N7O17P3S, charge -4; SMILES CCCCC/C=C\C/C=C\C/C=C\C/C=C\C=C\CC(=O)SCCNC(=O)CCNC(=O)[C@H](O)C(C)(C)COP(=O)([O-])OP(=O)([O-])OC[C@H]1O[C@@H](n2cnc3c(N)ncnc32)[C@H](O)[C@@H]1OP(=O)([O-])[O-]
Right side:
- (2E,4E,8Z,11Z,14Z)-eicosapentaenoyl-CoA [(2E,4E,8Z,11Z,14Z)-icosapentaenoyl-CoA(4−)]: CHEBI:85091; formula C41H60N7O17P3S, charge -4; SMILES CCCCC/C=C\C/C=C\C/C=C\CC/C=C/C=C/C(=O)SCCNC(=O)CCNC(=O)[C@H](O)C(C)(C)COP(=O)([O-])OP(=O)([O-])OC[C@H]1O[C@@H](n2cnc3c(N)ncnc32)[C@H](O)[C@@H]1OP(=O)([O-])[O-]
Reaction SMILES (left to right): CCCCC/C=C\C/C=C\C/C=C\C/C=C\C=C\CC(=O)SCCNC(=O)CCNC(=O)[C@H](O)C(C)(C)COP(=O)([O-])OP(=O)([O-])OC[C@H]1O[C@@H](N2C=NC3=C2N=CN=C3N)[C@H](O)[C@@H]1OP(=O)([O-])[O-]>>CCCCC/C=C\C/C=C\C/C=C\CC/C=C/C=C/C(=O)SCCNC(=O)CCNC(=O)[C@H](O)C(C)(C)COP(=O)([O-])OP(=O)([O-])OC[C@H]1O[C@@H](N2C=NC3=C2N=CN=C3N)[C@H](O)[C@@H]1OP(=O)([O-])[O-]
Status: approved, chemically balanced.
Gene Ontology function: GO:0051750 delta(3,5)-delta(2,4)-dienoyl-CoA isomerase activity
Specific form of: a (3E,5Z)-dienoyl-CoA = a (2E,4E)-(5,6-saturated)-dienoyl-CoA (RHEA:45240)

Enzymes curated in Swiss-Prot (5 proteins, 5 organisms):
- Rattus norvegicus (Rat): Ech1, Delta(3,5)-Delta(2,4)-dienoyl-CoA isomerase, mitochondrial (Q62651; physiological direction left-to-right; experimental; PMID:9417087)
- Dictyostelium discoideum (Social amoeba): ech1, Delta(3,5)-Delta(2,4)-dienoyl-CoA isomerase, mitochondrial (Q54SS0; by similarity)
- Homo sapiens (Human): ECH1, Delta(3,5)-Delta(2,4)-dienoyl-CoA isomerase, mitochondrial (Q13011; physiological direction left-to-right; curator inference; PMID:26474213)
- Mus musculus (Mouse): Ech1, Delta(3,5)-Delta(2,4)-dienoyl-CoA isomerase, mitochondrial (O35459; physiological direction left-to-right; by similarity)
- Pongo abelii (Sumatran orangutan) (Pongo pygmaeus abelii): ECH1, Delta(3,5)-Delta(2,4)-dienoyl-CoA isomerase, mitochondrial (Q5RFG0; physiological direction left-to-right; by similarity)

Literature: PMID:9417087
